Reactions of EC class 5.1.2 outside named pathways (BKMS-react)

1. (1R,2S)-1-hydroxypropane-1,2,3-tricarboxylate = (1S,2S)-1-hydroxypropane-1,2,3-tricarboxylate
   enzyme: isocitrate epimerase (EC 5.1.2.6)
   note: natural substrates
   ids: KEGG R02318; MetaCyc ISOCITRATE-EPIMERASE-RXN; BRENDA BR183
2. (S)-4-hydroxymandelonitrile = (R)-4-hydroxymandelonitrile
   enzyme:  (EC 5.1.2)
   note: natural substrates
   ids: MetaCyc RXN-13599
3. L-idarate = D-glucarate
   enzyme:  (EC 5.1.2)
   note: natural substrates
   ids: MetaCyc RXN0-5285